Cnot3 (MGI:MGI:2385261)
Organism: Mus musculus
Type: Gene Ontology causal activity model

Annotated activities:
- Cnot3 has protein binding; input Cnot6l [PMID 17452450]